A biosynthetic gene cluster
Organism: Salinispora tropica CNB-440 (NCBI taxon 369723)
Biosynthetic class: NRPS, Type I; PKS
Locus: CP000667.1, positions 1140547-1182556. Evidence linking the locus to the compound: Knock-out studies; Enzymatic assays; Heterologous expression
Annotation: completeness complete, quality questionable.

Genes, in cluster order
- salRI (Strop_1012, ABP53487.1): Methyltransferase type 11. role: regulation
- Strop_1013 (ABP53488.1): hypothetical protein
- Strop_1014 (ABP53489.1): hypothetical protein
- Strop_1015 (ABP53490.1): 20S proteasome, A and B subunits
- salH (Strop_1017, ABP53491.1): dihydroxyacid dehydratase. role: precursor biosynthesis (shown by knock-out); EC 4.2.1.9
- salG (Strop_1018, ABP53492.1): crotonyl-CoA reductase. role: precursor biosynthesis (shown by knock-out; activity assay); domain order PKS_ER
- Strop_1019 (ABP53493.1): alpha/beta hydrolase fold. predicted role: biosynthetic, additional; domains PF00561, Abhydrolase_6
- Strop_1020 (ABP53494.1): MbtH domain protein. predicted role: biosynthetic, additional
- salD (Strop_1021, ABP53495.1): cytochrome P450. role: tailoring (shown by knock-out); domains p450
- salC (Strop_1022, ABP53496.1): type II KS. role: scaffold biosynthesis (shown by knock-out); domain order PKS_KS(Trans-AT-KS) - Trans-AT_docking; EC 2.3.1.94
- salB (Strop_1023, ABP53497.1): NRPS (ACP-P). role: scaffold biosynthesis; domain order AMP-binding - PCP
- salA (Strop_1024, ABP53498.1): PKS (ACP-AT-AT-KS-ACP-C). role: scaffold biosynthesis (shown by knock-out); domain order ACP - PKS_KS(Hybrid-KS) - PKS_AT - PKS_AT - PP-binding - Condensation_LCL
- Strop_1025 (ABP53499.1): hypothetical protein
- salL (Strop_1026, ABP53500.1): 5'-CIDA synthase. role: precursor biosynthesis (shown by knock-out)
- salM (Strop_1027, ABP53501.1): 5-CIR dehydrogenase. role: precursor biosynthesis (shown by knock-out; activity assay); domain order PKS_KR
- salN (Strop_1028, ABP53502.1): 5-CIR phosphatase. role: precursor biosynthesis (shown by knock-out)
- Strop_1029 (ABP53503.1): cyclase family protein
- salRII (Strop_1030, ABP53504.1): regulatory protein, LuxR. role: regulation (shown by knock-out; activity assay)
- salQ (Strop_1031, ABP53505.1): alpha-keto decarboxylase. role: precursor biosynthesis (shown by knock-out); domains TPP_enzyme_C
- salRIII (Strop_1032, ABP53506.1): regulatory protein, LysR. role: regulation (shown by knock-out)
- Strop_1033 (ABP53507.1): hypothetical protein
- salS (Strop_1034, ABP53508.1): acyl dehydratase. role: precursor biosynthesis (shown by knock-out)
- salT (Strop_1035, ABP53509.1): 5'-CIDA phosphorylase. role: precursor biosynthesis (shown by knock-out); EC 2.4.2.28
- salU (Strop_1036, ABP53510.1): DAHP synthase. role: precursor biosynthesis (shown by knock-out); EC 2.5.1.54
- Strop_1037 (ABP53511.1): Stress responsive alpha-beta barrel domain protein
- salV (Strop_1038, ABP53512.1): acyl-CoA ligase. role: precursor biosynthesis (shown by knock-out); domain order AMP-binding
- salW (Strop_1039, ABP53513.1): aminotransferase. role: precursor biosynthesis (shown by knock-out); domain order Aminotran_4
- salX (Strop_1040, ABP53514.1): prephenate decarboxylase. role: precursor biosynthesis (shown by knock-out; activity assay)
- salY (Strop_1041, ABP53515.1): cyclodeaminase. role: precursor biosynthesis (shown by knock-out); EC 4.3.1.12
- Strop_1042 (ABP53516.1): protein of unknown function DUF1330
- salZ (Strop_1043, ABP53517.1): epimerase. role: precursor biosynthesis (shown by knock-out)

References: PMID 19590008, PMID 19022674, PMID 15941259, PMID 15916417, PMID 15149210

This cluster makes salinosporamide A (MIBiG BGC0001041).

Compounds
- salinosporamide A: C15H20ClNO4, 313.1081 Da; SMILES [H][C@](O)([C@@]1([H])CCCC=C1)[C@@]12NC(=O)[C@H](CCCl)[C@]1(C)OC2=O; bioactivity: cytotoxic; structure evidence: NMR; X-ray crystallography; database ids npatlas:NPA011013